A biochemical reaction

[Equation]
(3R,6Z,9Z,12Z,15Z,18Z,21Z)-3-Hydroxytetracosahexaenoyl-CoA + NAD+ <=> (6Z,9Z,12Z,15Z,18Z,21Z)-3-Oxotetracosahexaenoyl-CoA + NADH + H+

[Compounds]
- NAD+ (C00003, C21H28N7O14P2)
- NADH (C00004, C21H29N7O14P2)
- H+ (C00080, H)
- (3R,6Z,9Z,12Z,15Z,18Z,21Z)-3-Hydroxytetracosahexaenoyl-CoA (C16375, C45H70N7O18P3S)
- (6Z,9Z,12Z,15Z,18Z,21Z)-3-Oxotetracosahexaenoyl-CoA (C16376, C45H68N7O18P3S)

[Substrate-product pairs]
- NAD+ / NADH (RC00001)
- (3R,6Z,9Z,12Z,15Z,18Z,21Z)-3-Hydroxytetracosahexaenoyl-CoA / (6Z,9Z,12Z,15Z,18Z,21Z)-3-Oxotetracosahexaenoyl-CoA (RC00029)

[Pathways]
- Biosynthesis of unsaturated fatty acids (map01040)
- Metabolic pathways (map01100)
- Fatty acid metabolism (map01212)

[Modules]
- beta-Oxidation, peroxisome, VLCFA (M00861)

This reaction is (3R,6Z,9Z,12Z,15Z,18Z,21Z)-3-hydroxytetracosahexaenoyl-CoA:NAD+ oxidoreductase.
KEGG reaction R07936

[Enzymes]
- (EC 1.1.1.-)

[Orthologs]
- (3R)-3-hydroxyacyl-CoA dehydrogenase / 3a,7a,12a-trihydroxy-5b-cholest-24-enoyl-CoA hydratase / enoyl-CoA hydratase 2 (HSD17B4, K12405): human HSD17B4
